Source: MetaCyc pathway diagram

Processes:
1. SAM + putrescine => N-methylputrescine + H+ + SAH
   catalysed by: putrescine N-methyltransferase (inhibited by cadaverine, n-butylamine); putrescine N-methyltransferase (inhibited by p-chloromercuribenzoate, Ag+); putrescine N-methyltransferase; putrescine N-methyltransferase (inhibited by 2-norbornanamine, SAH, Cu2+, Mn2+, cyclohexylamine, n-butylamine, Zn2+)
2. N-methylputrescine + O2 + H2O => ammonium + N-methylaminobutanal + hydrogen peroxide
   catalysed by: N-methylputrescine oxidase; N-methylputrescine oxidase (needs or is activated by pyrroloquinoline quinone, Cu2+) (inhibited by Cd2+, N-methylbutylamine, Hg2+, p-chloromercuriphenylsulfonate, Cu2+, N-methylpropylamine, potassium cyanide)
3. N-methylaminobutanal => N-methyl-Δ1-pyrrolinium cation + H2O
4. CO2 + N-methyl-Δ1-pyrrolinium cation => hygrine
5. hygrine => an unknown compound
6. an unknown compound => tropinone
7. tropinone + H+ + NADPH <=> tropine + NADP+
   catalysed by: tropinone reductase I (inhibited by 8-thiabicyclo[3,2,1]octane-3-one, Cu2+, Hg2+, diethylpyrocarbonate, p-chloromercuribenzoate); tropinone reductase
8. tropine + (R)-phenyllactyl-CoA => littorine + coenzyme A
   catalysed by: tropine acyltransferase
9. littorine => (S)-atropinium
   catalysed by: littorine mutase
10. (S)-atropinium + O2 + 2-oxoglutarate => (6S)-hydroxyhyoscyamine + succinate + CO2
   catalysed by: hyoscyamine 6β-hydroxylase
11. (6S)-hydroxyhyoscyamine + 2-oxoglutarate + O2 => H2O + scopolamine + CO2 + H+ + succinate
   catalysed by: hyoscyamine 6 β-hydroxylase; hyoscyamine 6β-hydroxylase

The pathway described above is: superpathway of hyoscyamine (atropine) and scopolamine biosynthesis

Identifier: PWY-7341
